UBXN7 (UBX domain protein 7)
Homo sapiens, PhosphoSitePlus regulatory sites

Protein type: Unknown function
UniProt: O94888

Modified sites with a known effect (1):
- K99 ubiquitylation: EPLFGAPkRRRPARS | function: protein degradation; ubiquitination | process: signaling pathway regulation | note: HBV X protein promotes K48-linked  ubiquitination of UBXN7 protein at K99, UBXN7 up-regulated ubiquitination of IKKB and inhibits NF-kB signaling pathway by promoting the degradation of IKK-beta | PMID 36096451
